Organism: Mus musculus

Receptors in cell-cell communication lists:
1. Cacna1c (Voltage-dependent L-type calcium channel subunit alpha-1C): listed by Baccin 2020, Cain 2020, LIANA mouse consensus, Skelly 2018; membrane ligand; curators' verdict: not expressed; PMID 11438519
2. Slc17a7 (Vesicular glutamate transporter 1): listed by Cain 2020, LIANA mouse consensus, Skelly 2018
3. Slc18a2 (Synaptic vesicular amine transporter): listed by Cain 2020, LIANA mouse consensus, Skelly 2018
4. Slc18a3 (Vesicular acetylcholine transporter): listed by Cain 2020, LIANA mouse consensus, Skelly 2018

Ligand: Rims1
Protein name: Regulating synaptic membrane exocytosis protein 1